Drug: Propylparaben sodium (NF)
KEGG drug D02459

Properties:
Formula: C10H11O3. Na
Exact mass: 202.0606
Mol weight: 202.18

Efficacy:
Pharmaceutic aid (antimicrobial preservative)

Comment:
Chemical structure group: DG02873

Cross-references:
CAS: 35285-69-9
PubChem: 7849516
LigandBox: D02459
J-GLOBAL: J42.046H
